Reaction: ethanolamine + 1-(15Z-tetracosenoyl)-2-(9Z,12Z,15Z-octadecatrienoyl)-sn-glycero-3-phospho-L-serine = 24:1-18:3-PE + L-serine
Mass and charge balanced.

The same reaction in each source database:
- ModelSEED: L-Serine + 1-(15Z-tetracosenoyl)-2-(9Z,12Z,15Z-octadecatrienoyl)-sn-glycero-3-phosphoethanolamine = Aminoethanol + 1-(15Z-tetracosenoyl)-2-(9Z,12Z,15Z-octadecadienoyl)-sn-glycero-3-phosphoserine

Names: L-serine-phosphatidylethanolamine phosphatidyltransferase; L-1-phosphatidylethanolamine:L-serine phosphatidyltransferase; PTDSS2 (gene name); RXN-1382.c.metaexp.CPD-8395_CPD-8704; phosphatidylserine synthase 2; serine-exchange enzyme II; RXN-1382.e.metaexp.CPD-8395_CPD-8704
EC numbers: 2.7.8.29 (L-serine-phosphatidylethanolamine phosphatidyltransferase)
Source identifiers: ModelSEED rxn23698, ModelSEED rxn37216
MetaNetX MNXR176711
